SMURF2: innate immunity interactions
Curated in InnateDB. Organism: Homo sapiens.

LAPTM5 physically associates with SMURF2 (physical association). two hybrid, PMID 15231748
RNF11 physically associates with SMURF2 (physical association). two hybrid, PMID 15231748